Lipoprotein biosynthesis (signal peptide cleavage) in Escherichia coli O7:K1 (strain IAI39 / ExPEC)

Class: Protein modification

Member: Lipoprotein signal peptidase, gene lspA (ECIAI39_0028), UniProt B7NHD1, EC 3.4.23.36
  Release of signal peptides from bacterial membrane prolipoproteins. Hydrolyzes -Xaa-Yaa-Zaa-|-(S,diacylglyceryl)Cys-, in which Xaa is hydrophobic (preferably Leu), and Yaa (Ala or Ser) and Zaa (Gly or Ala) have small, neutral side chains.
  Location: Cell inner membrane; Multi-pass membrane protein
  Function: This protein specifically catalyzes the removal of signal peptides from prolipoproteins.
  Evidence for the pathway: by sequence model
